Regulated entity: LRP5
Type: protein
Organism: Homo sapiens
Identifier: O75197
Protein name: Low-density lipoprotein receptor-related protein 5

Curated causal relations that act on it:
- FZD2 (Frizzled-2) up-regulates the activity of LRP5 by binding.
  Evidence (PMID 25902418; Homo sapiens): Here we report that Wnt receptor Frizzled (Frz) and theco-receptors LRP5 and LRP6 (LRP5/6) directly interact with each other and this interaction is regulated by the LRP6 ectodomain.
- FZD4 (Frizzled-4) up-regulates the activity of LRP5 by binding.
  Evidence (PMID 25902418; Homo sapiens): Here we report that Wnt receptor Frizzled (Frz) and theco-receptors LRP5 and LRP6 (LRP5/6) directly interact with each other and this interaction is regulated by the LRP6 ectodomain.
- FZD5 (Frizzled-5) up-regulates the activity of LRP5 by binding.
  Evidence (PMID 25902418; Homo sapiens): Here we report that Wnt receptor Frizzled (Frz) and theco-receptors LRP5 and LRP6 (LRP5/6) directly interact with each other and this interaction is regulated by the LRP6 ectodomain.
- FZD8 (Frizzled-8) up-regulates the activity of LRP5 by binding.
  Evidence (PMID 21078818; Homo sapiens, SAOS-2 cell): Ligands such as Wnt1, Wnt3a, and Wnt8 couple the seven-transmembrane domain receptor Frizzled (Fzd) and the single-membrane-spanning low-density receptor-related protein 5/6 (LRP5/6) to activate Wnt–Beta-catenin signaling.
- WNT1 (Proto-oncogene Wnt-1) up-regulates the activity of LRP5 by binding.
  Evidence (PMID 21078818; Homo sapiens, HEK-293 cell): Ligands such as wnt1, wnt3a, and wnt8 couple the seventransmembrane domain receptor frizzled (fzd) and the single-membrane-spanning low-density receptor-related protein 5/6 (lrp5/6) to activate wnt?Beta-catenin signaling.
  Evidence (PMID 15578921; Homo sapiens): Wnt proteins bind to the frizzled receptors and lrp5/6 co-receptors, and through stabilizing the critical mediator betBeta-catenin, initiate a complex signaling cascade that plays an important role in regulating cell proliferation and differentiation.
- WNT10A (Protein Wnt-10a) up-regulates LRP5 by binding.
  Evidence (PMID 15578921; Homo sapiens): Wnt proteins bind to the frizzled receptors and lrp5/6 co-receptors, and through stabilizing the critical mediator betBeta-catenin, initiate a complex signaling cascade that plays an important role in regulating cell proliferation and differentiation.
- WNT10B (Protein Wnt-10b) up-regulates LRP5 by binding.
  Evidence (PMID 15578921; Homo sapiens): Wnt proteins bind to the frizzled receptors and lrp5/6 co-receptors, and through stabilizing the critical mediator betBeta-catenin, initiate a complex signaling cascade that plays an important role in regulating cell proliferation and differentiation.
- WNT2 (Protein Wnt-2) up-regulates LRP5 by binding.
  Evidence (PMID 15578921; Homo sapiens): Wnt proteins bind to the frizzled receptors and lrp5/6 co-receptors, and through stabilizing the critical mediator betBeta-catenin, initiate a complex signaling cascade that plays an important role in regulating cell proliferation and differentiation.
- WNT2B (Protein Wnt-2b) up-regulates LRP5 by binding.
  Evidence (PMID 15578921; Homo sapiens): Wnt proteins bind to the frizzled receptors and lrp5/6 co-receptors andinitiate a complex signaling cascade that plays an important role in regulating cell proliferation and differentiation.
- WNT3A (Protein Wnt-3a) up-regulates the activity of LRP5 by binding.
  Evidence (PMID 15578921; Homo sapiens): Wnt proteins bind to the frizzled receptors and lrp5/6 co-receptors, and through stabilizing the critical mediator betBeta-catenin, initiate a complex signaling cascade that plays an important role in regulating cell proliferation and differentiation.
  Evidence (PMID 21078818; Homo sapiens): Ligands such as wnt1, wnt3a, and wnt8 couple the seventransmembrane domain receptor frizzled (fzd) and the single-membrane-spanning low-density receptor-related protein 5/6 (lrp5/6) to activate wnt?Beta-catenin signaling.All the frizzled genes studied have
- WNT4 (Protein Wnt-4) up-regulates LRP5 by binding.
  Evidence (PMID 15578921; Homo sapiens): Wnt proteins bind to the frizzled receptors and lrp5/6 co-receptors, and through stabilizing the critical mediator betBeta-catenin, initiate a complex signaling cascade that plays an important role in regulating cell proliferation and differentiation.
- WNT5B (Protein Wnt-5b) up-regulates LRP5 by binding.
  Evidence (PMID 15578921; Homo sapiens): Wnt proteins bind to the frizzled receptors and lrp5/6 co-receptors, and through stabilizing the critical mediator betBeta-catenin, initiate a complex signaling cascade that plays an important role in regulating cell proliferation and differentiation.
- WNT6 (Protein Wnt-6) up-regulates LRP5 by binding.
  Evidence (PMID 15578921; Homo sapiens): Wnt proteins bind to the frizzled receptors and lrp5/6 co-receptors, and through stabilizing the critical mediator betBeta-catenin, initiate a complex signaling cascade that plays an important role in regulating cell proliferation and differentiation.
- WNT7A (Protein Wnt-7a) up-regulates the activity of LRP5 by binding.
  Evidence (PMID 15578921; Homo sapiens): Wnt proteins bind to the frizzled receptors and lrp5/6 co-receptors, and through stabilizing the critical mediator betBeta-catenin, initiate a complex signaling cascade that plays an important role in regulating cell proliferation and differentiation.
- WNT7B (Protein Wnt-7b) up-regulates LRP5 by binding.
  Evidence (PMID 15923619; Homo sapiens): These studies point to an important interaction between wnt7b, lrp5, and fzd1 and fzd10.
  Evidence (PMID 15578921; Homo sapiens): Wnt proteins bind to the frizzled receptors and lrp5/6 co-receptors, and through stabilizing the critical mediator betBeta-catenin, initiate a complex signaling cascade that plays an important role in regulating cell proliferation and differentiation.
- WNT8A (Protein Wnt-8a) up-regulates LRP5 by binding.
  Evidence (PMID 15578921; Homo sapiens): Wnt proteins bind to the frizzled receptors and lrp5/6 co-receptors, and through stabilizing the critical mediator betBeta-catenin, initiate a complex signaling cascade that plays an important role in regulating cell proliferation and differentiation.
- WNT9A (Protein Wnt-9a) up-regulates LRP5 by binding.
  Evidence (PMID 15578921; Homo sapiens): Wnt proteins bind to the frizzled receptors and lrp5/6 co-receptors, and through stabilizing the critical mediator betBeta-catenin, initiate a complex signaling cascade that plays an important role in regulating cell proliferation and differentiation.
- WNT9B (Protein Wnt-9b) up-regulates LRP5 by binding.
  Evidence (PMID 15578921; Homo sapiens): Wnt proteins bind to the frizzled receptors and lrp5/6 co-receptors, and through stabilizing the critical mediator betBeta-catenin, initiate a complex signaling cascade that plays an important role in regulating cell proliferation and differentiation.
- Wnt (protein family: WNT10B, WNT7A, WNT9A, WNT9B, WNT11, WNT1, WNT2, WNT5A, WNT3, WNT3A, WNT4, WNT7B, WNT2B, WNT8B, WNT10A, WNT8A, WNT5B, WNT16, WNT6) up-regulates LRP5 by binding.
  Evidence (PMID 15578921; Homo sapiens; inferred from 70% family members): Wnt proteins bind to the frizzled receptors and lrp5/6 co-receptors, and through stabilizing the critical mediator betBeta-catenin, initiate a complex signaling cascade that plays an important role in regulating cell proliferation and differentiation.